Reaction: NADH + D-xylose + H(+) = xylitol + NAD(+)
Mass and charge balanced.

The same reaction in each source database:
- KEGG: Xylitol + NAD+ <=> D-Xylose + NADH + H+
- Rhea: xylitol + NAD(+) = D-xylose + NADH + H(+)
- ModelSEED: NAD + Xylitol = NADH + H+ + Xylose

Names: xylitol:NAD+ oxidoreductase; R09477; D-xylose reductase [NAD(P)H]; D-xylose reductase (NADH)
EC numbers: 1.1.1.307 (D-xylose reductase [NAD(P)H]); 1.1.1.430 (D-xylose reductase (NADH))
Source identifiers: KEGG R09477, Rhea 27441, ModelSEED rxn16319
MetaNetX MNXR112900
